Reaction: Pyruvate + 4-Aminobutanoate <-> L-Alanine + Succinate semialdehyde (SABIO-RK)

Arabidopsis thaliana: 4-aminobutyrate---pyruvate transaminase (EC 2.6.1.96), POP2 (Q94CE5). Source: Biochemical characterization, mitochondrial localization, expression, and potential functions for an Arabidopsis gamma-aminobutyrate transaminase that utilizes both pyruvate and glyoxylate (PMID 19264755).
  4-Aminobutanoate + Pyruvate => Succinate semialdehyde + L-Alanine
  Pyruvate + 4-Aminobutanoate => L-Alanine + Succinate semialdehyde
  L-Alanine + Succinate semialdehyde => 4-Aminobutanoate + Pyruvate
  L-Alanine + Succinate semialdehyde => Pyruvate + 4-Aminobutanoate
  Pyruvate + 4-Aminobutanoate => Succinate semialdehyde + L-Alanine; inhibited by beta-Alanine
  4-Aminobutanoate + Pyruvate => Succinate semialdehyde + L-Alanine; inhibited by Ornithine
  Pyruvate + 4-Aminobutanoate => Succinate semialdehyde + L-Alanine; inhibited by Vigabatrin
  4-Aminobutanoate + Pyruvate => Succinate semialdehyde + L-Alanine; inhibited by Glycine